Pathway figure: Studying ultradian oscillations using optogenetic tools
Paper: Ultradian oscillations and pulses: coordinating cellular responses and cell fate decisions. Akihiro Isomura, et al. Development. 2014 Oct;141(19):3627-3636. PMC4197574, F3
Candidate Homo sapiens genes, from OCR of the figure and alias matching: ASCL1, CRY2, MTOR

Caption: Studying ultradian oscillations using optogenetic tools. (A) The LightOn system has been used to study the functional roles of Ascl1 in neural progenitors (). In this system, GAVPO proteins form dimers upon blue light illumination, leading to the transcription of Ascl1 fused downstream of the UAS promoter. Using this approach, it has been shown that sustained versus oscillating Ascl1 expression gives rise to different outcomes. (B) The CRY2-Raf system has been used to study the role of ERK pulses in proliferating cells (). Upon blue light stimulation, CRY2-cRaf rapidly associates with CIBN-KrasCT, which is anchored to the cell membrane. This association triggers activation of the MEK-ERK pathway. In the absence of light, CRY2-cRaf dissociates from CIBN-KrasCT, thereby inactivating the pathway. Using this method, it was shown that different schedules of ERK activation control the activation of different sets of genes. (C) The Opto-SOS system has also been used to study the MEK-ERK signaling cascade and confirmed that the dynamics of ERK activation indeed determine the downstream response (). This system consists of the Phy-PIF system, which can be activated and inactivated by red and by near-infrared light illumination, respectively. When activated, PIF-SOS associates with the membrane-anchored Phy-B, resulting in activation of the Ras-MEK-ERK pathway. It is worth noting that the Opto-SOS system activates Ras, which is upstream of Raf, whereas the CRY2-Raf system directly controls Raf.
